Reaction: Cytoplasmic O antigen group O:17 repeat unit on undecaprenyl diphosphate carrier (MNXM1094384) + 4 UDP (MNXM1102128) = 2 UDP-alpha-D-galactofuranose (MNXM1102185) + UDP-alpha-D-galactose (MNXM1104754) + UDP-N-acetyl-alpha-D-mannosaminouronate (MNXM1105744) + Undecaprenyl diphospho N-acetyl-glucosamine (MNXM1363753)
Not balanced or not checked.
Compounds:
- Cytoplasmic O antigen group O:17 repeat unit on undecaprenyl diphosphate carrier (MNXM1094384; biggM:udcdpglcnac_b1_3_galf_b1_6_mannac_a1_3_gal_a1_4_galf)
- UDP (MNXM1102128; chebi:58223), C9H11N2O12P2, charge -3, SMILES O=C1C=CN([C@@H]2O[C@H](COP(=O)([O-])OP(=O)([O-])[O-])[C@@H](O)[C@H]2O)C(=O)N1
- UDP-alpha-D-galactofuranose (MNXM1102185; chebi:66915), C15H22N2O17P2, charge -2, SMILES O=C1C=CN([C@@H]2O[C@H](COP(=O)([O-])OP(=O)([O-])O[C@H]3O[C@@H]([C@H](O)CO)[C@H](O)[C@H]3O)[C@@H](O)[C@H]2O)C(=O)N1
- UDP-alpha-D-galactose (MNXM1104754; chebi:66914), C15H22N2O17P2, charge -2, SMILES O=C1C=CN([C@@H]2O[C@H](COP(=O)([O-])OP(=O)([O-])O[C@H]3O[C@H](CO)[C@H](O)[C@H](O)[C@H]3O)[C@@H](O)[C@H]2O)C(=O)N1
- UDP-N-acetyl-alpha-D-mannosaminouronate (MNXM1105744; chebi:70731), C17H22N3O18P2, charge -3, SMILES CC(=O)N[C@@H]1[C@@H](OP(=O)([O-])OP(=O)([O-])OC[C@H]2O[C@@H](N3C=CC(=O)NC3=O)[C@H](O)[C@@H]2O)O[C@H](C(=O)[O-])[C@@H](O)[C@@H]1O
- Undecaprenyl diphospho N-acetyl-glucosamine (MNXM1363753; biggM:unaga), C63H103NO12P2, charge -2, SMILES CC(=O)NC1C(OP(=O)([O-])OP(=O)([O-])OCC=C(C)CCC=C(C)CCC=C(C)CCC=C(C)CCC=C(C)CCC=C(C)CCC=C(C)CCC=C(C)CCC=C(C)CCC=C(C)CCC=C(C)C)OC(CO)C(O)C1O

The same reaction in each source database:
- BiGG: 4 UDP C9H11N2O12P2 + Cytoplasmic O antigen group O:17 repeat unit on undecaprenyl diphosphate carrier = UDP-N-acetyl-D-mannosaminouronate + UDPgalactose + 2 UDP-D-galacto-1,4-furanose + Undecaprenyl diphospho N-acetyl-glucosamine

Names: Lumped glycosyltransferase reactions group O:17: acetyl-glucosaminyltransferase, glucosyltransferase, galactosyltransferase

Source identifiers: BiGG GTLOA17
MetaNetX MNXR157928
